MNXR194325: reaction in the MetaNetX namespace

Reaction: acetyl-CoA (MNXM1104266) + 3-hydroxybenzyl alcohol (MNXM2785) = 3-hydroxy-benzyl acetate (MNXM1119351) + CoA (MNXM727276)
Mass and charge balanced.
Compounds:
- acetyl-CoA (MNXM1104266; chebi:57288), C23H34N7O17P3S, charge -4, SMILES CC(=O)SCCNC(=O)CCNC(=O)[C@H](O)C(C)(C)COP(=O)([O-])OP(=O)([O-])OC[C@H]1O[C@@H](N2C=NC3=C2N=CN=C3N)[C@H](O)[C@@H]1OP(=O)([O-])[O-]
- 3-hydroxybenzyl alcohol (MNXM2785; chebi:17069), C7H8O2, charge 0, SMILES OCC1=CC(O)=CC=C1
- 3-hydroxy-benzyl acetate (MNXM1119351; chebi:156232), C9H10O3, charge 0, SMILES CC(=O)OCC1=CC(O)=CC=C1
- CoA (MNXM727276; chebi:57287), C21H32N7O16P3S, charge -4, SMILES CC(C)(COP(=O)([O-])OP(=O)([O-])OC[C@H]1O[C@@H](N2C=NC3=C2N=CN=C3N)[C@H](O)[C@@H]1OP(=O)([O-])[O-])[C@@H](O)C(=O)NCCC(=O)NCCS

The same reaction in each source database:
- Rhea 64828: 3-hydroxybenzyl alcohol + acetyl-CoA = 3-hydroxy-benzyl acetate + CoA
